Organism: Homo sapiens

Ligands in cell-cell communication lists:
- ERBB2 (Receptor tyrosine-protein kinase erbB-2): listed by Baccin 2019 (via LIANA), OmniPath ligrecextra; most lists have ligand and receptor the other way round; PMID 10593938
- KLRD1 (Natural killer cells antigen CD94): listed by Baccin 2019 (via LIANA), OmniPath ligrecextra
- CD8A (T-cell surface glycoprotein CD8 alpha chain): listed by ConnectomeDB2025; most lists have ligand and receptor the other way round; PMID 8320133

Receptor: HLA-A
Protein name: HLA class I histocompatibility antigen, A alpha chain